Automatic matches of the figure's words to Homo sapiens gene names (unchecked): EGF, HGF, IGF1, IGF2, IGF1R, GRB2, PTEN, IRS1, MTOR, CASP9, TSC2, TSC1, RHEB, DEPTOR

Caption: Following ligand-induced receptor transphosphorylation, growth factor receptor tyrosine kinases such as the ErbB1 and IGF-1R recruit effector molecules containing SH2 or PTB domains to initiate a downstream cascade activating the Ras-Erk or PI3-K/Akt pathways, which impinge upon a number of additional pathways and activities including mTOR regulation.
Paper: Acquired Resistance to Drugs Targeting Tyrosine Kinases. Steven A. Rosenzweig. Adv Cancer Res. 2018;138:71-98. PMC5985159, Figure 1
Pathway figure: Acquired Resistance to Drugs Targeting Tyrosine Kinases
